Curated chemical-gene interactions, Comparative Toxicogenomics Database
Organism: Rodentia

Effects on cell and tissue processes:
- the compound results in increased positive regulation of intracellular estrogen receptor signaling pathway, in Uterus (PMID 30192161)

Compound: o,p'-DDT (MeSH C016340)
